omega-Hydroxy fatty acid (cpd12347) in ModelSEED biochemistry

formula C2H3O3, charge -1, mass 75.0

KEGG C03547

Formed in:
- NADH + O2 + Carboxylic acid <=> NAD + omega-Hydroxy fatty acid (rxn05985, EC 1.14.15.3)
- NADPH + O2 + Carboxylic acid <=> NADP + omega-Hydroxy fatty acid (rxn05986, EC 1.14.15.3)
- O2 + Carboxylic acid + Reduced rubredoxin <=> H2O + Oxidized rubredoxin + omega-Hydroxy fatty acid (rxn14197, EC 1.14.15.3)
- O2 + Carboxylic acid + Reduced flavoprotein <=> H2O + Oxidized flavoprotein + omega-Hydroxy fatty acid (rxn14317, EC 1.14.15.3)
- NADH + O2 + Fatty acid <=> NAD + omega-Hydroxy fatty acid (rxn34301)
- NADPH + O2 + Fatty acid <=> NADP + omega-Hydroxy fatty acid (rxn34302)
- O2 + Reduced rubredoxin + Fatty acid <=> H2O + Oxidized rubredoxin + omega-Hydroxy fatty acid (rxn39289)
- O2 + Reduced flavoprotein + Fatty acid <=> H2O + Oxidized flavoprotein + omega-Hydroxy fatty acid (rxn39290)